Organism: Mus musculus

Ligands in cell-cell communication lists:
- Ngf (Beta-nerve growth factor): listed by OmniPath ligrecextra; stimulation; PMID 32196115

Receptor: A0A1Y7VME9